Globoside SO3-Gb4Cer (d18:1(4E))

SwissLipids class SLM:000758248.
Synonyms: SO3-3beta-D-GalNAc-(1->3)-alpha-D-Gal-(1->4)-beta-D-Gal-(1->4)-beta-D-Glc-(1<->1')-ceramide(d18:1 (4E))
Parent class: Globoside SO3-Gb4Cer
Formula: C45H78N2O26SR
SMILES: [C@H]([C@@H](/C=C/CCCCCCCCCCCCC)O)(NC(=O)*)CO[C@@H]1O[C@@H]([C@@H](O[C@@H]2O[C@@H]([C@H](O[C@@H]3[C@@H]([C@@H](O[C@H]4[C@@H]([C@H]([C@@H](O)[C@H](O4)CO)OS(=O)(=O)[O-])NC(C)=O)[C@H]([C@H](O3)CO)O)O)[C@@H]([C@H]2O)O)CO)[C@@H]([C@H]1O)O)CO
ChEBI: CHEBI:141158
Lipid structures in the class: 85